Receptor: Mrgpra9
Organism: Mus musculus

Ligands in cell-cell communication lists:
Penk (Proenkephalin-A): listed by ConnectomeDB2025; inferred from the human pair; PMID 11850634, 15163697